# SMc04260 regulon

Organism: Rhizobium sp. NGR234
Source: RegPrecise 3
Regulator type: Transcription factor
Regulation mode: repressor
Size: 2 genes in 2 operons
Method: comparative genomics reconstruction; positions are relative to the first gene's start codon

Regulated operons:
Operon SMc04260
  Site: CTACTGTATCGTTACAGATA at -175 (score 5.6)
  SMc04260 (NGR_c17850): Transcriptional regulator, LacI family
Operon SMc04259
  Site: TTACGGTAACGTTACAGTGA at -32 (score 5.8)
  SMc04259 (NGR_c17830): Sugar ABC transporter, substrate-binding protein

Biological process: Sugar utilization
Regulator family: LacI
Regulator locus tag: NGR_c17850
Regulog: SMc04260 - Rhizobiales
